MNXR133779: dTTP:alpha-D-glucose-1-phosphate thymidylyltransferase

Reaction: dTDP-alpha-D-glucose (MNXM1105949) + diphosphate (MNXM11) = alpha-D-glucose 1-phosphate (MNXM1364214) + H(+) (MNXM1) + dTTP (MNXM394)
Mass and charge balanced.
EC numbers: 2.7.7.24 (glucose-1-phosphate thymidylyltransferase)

The same reaction in each source database:
- KEGG R02328 (dTTP:alpha-D-glucose-1-phosphate thymidylyltransferase): dTTP + D-Glucose 1-phosphate <=> Diphosphate + dTDP-glucose
- MetaCyc DTDPGLUCOSEPP-RXN: dTTP + alpha-D-glucopyranose 1-phosphate + H+ => dTDP-alpha-D-glucose + diphosphate
- Rhea 15225: dTTP + alpha-D-glucose 1-phosphate + H(+) = dTDP-alpha-D-glucose + diphosphate
- SABIO-RK 8935: alpha-D-Glucose 1-phosphate + dTTP = Diphosphate + dTDP-D-glucose
- ModelSEED rxn01675 (dTTP:alpha-D-glucose-1-phosphate thymidylyltransferase; R02328; TDP-glucose pyrophosphorylase; dTDP-glucose pyrophosphorylase; dTDP-glucose synthase; glucose 1-phosphate thymidylyltransferase; glucose-1-phosphate thymidylyltransferase; thymidine diphosphate glucose pyrophosphorylase; thymidine diphosphoglucose pyrophosphorylase): Glucose-1-phosphate + TTP = PPi + dTDPglucose
- ModelSEED rxn33709 (dTTP:alpha-D-glucose-1-phosphate thymidylyltransferase; TDP-glucose pyrophosphorylase; dTDP-glucose pyrophosphorylase; dTDP-glucose synthase; glucose 1-phosphate thymidylyltransferase; glucose-1-phosphate thymidylyltransferase; rxn709_v; thymidine diphosphate glucose pyrophosphorylase; thymidine diphosphoglucose pyrophosphorylase): Glucose-1-phosphate + TTP = PPi + dTDPglucose
- ModelSEED rxn33710 (dTTP:alpha-D-glucose-1-phosphate thymidylyltransferase; TDP-glucose pyrophosphorylase; dTDP-glucose pyrophosphorylase; dTDP-glucose synthase; glucose 1-phosphate thymidylyltransferase; glucose-1-phosphate thymidylyltransferase; rxn709_p; thymidine diphosphate glucose pyrophosphorylase; thymidine diphosphoglucose pyrophosphorylase): Glucose-1-phosphate + TTP = PPi + dTDPglucose
- ModelSEED rxn33714 (dTTP:alpha-D-glucose-1-phosphate thymidylyltransferase; TDP-glucose pyrophosphorylase; dTDP-glucose pyrophosphorylase; dTDP-glucose synthase; glucose 1-phosphate thymidylyltransferase; glucose-1-phosphate thymidylyltransferase; rxn709_m; thymidine diphosphate glucose pyrophosphorylase; thymidine diphosphoglucose pyrophosphorylase): Glucose-1-phosphate + TTP = PPi + dTDPglucose
- ModelSEED rxn33715 (dTTP:alpha-D-glucose-1-phosphate thymidylyltransferase; TDP-glucose pyrophosphorylase; dTDP-glucose pyrophosphorylase; dTDP-glucose synthase; glucose 1-phosphate thymidylyltransferase; glucose-1-phosphate thymidylyltransferase; rxn709_g; thymidine diphosphate glucose pyrophosphorylase; thymidine diphosphoglucose pyrophosphorylase): Glucose-1-phosphate + TTP = PPi + dTDPglucose
